Regulon: SCO3932 regulon
Species: Streptomyces coelicolor A3(2)
Database: Abasy Atlas

Targets (1):
- actII-4 (SCO5085), actinorhodin cluster activator protein: weak evidence
